# Methadyl acetate (USAN)
KEGG drug D04973
Also called: Acetylmethadol (INN)

## Properties
  Formula: C23H31NO2
  Exact mass: 353.2355
  Mol weight: 353.50

## Efficacy
  Analgesic (narcotic), Opioid receptor agonist

## Targets
  OPRM1

## Pathways of the targets
  Neuroactive ligand-receptor interaction (hsa04080)
  Morphine addiction (hsa05032)

## Interactions
  Drug interaction

## Class
  Neuropsychiatric agent
  DG01564  Opioid receptor agonist
  DG01563  mu-Opioid receptor agonist
  Analgesic
  DG01984  Opioid analgesics

## Classification
  Drug groups > Neuropsychiatric agent > DG01564  Opioid receptor agonist > DG01563  mu-Opioid receptor agonist
  Drug groups > Analgesic > DG01984  Opioid analgesics
  Target-based classification of drugs > G Protein-coupled receptors > Rhodopsin family > Opioid > OPRM1
  Narcotics and psychotropics in Japan [br08308.html] > Narcotics by Control Act Article 2 Table 1 (76 substances)

## Cross-references
  CAS: 509-74-0
  PubChem: 47206706
  LigandBox: D04973
  J-GLOBAL: J6.254E
